cytochrome P450 family 2 subfamily A6
KEGG ortholog K17683
Symbol: CYP2A6
EC: 1.14.14.-

[Reactions catalysed]
  Naphthalene + NADPH + Oxygen + H+ <=> (1R,2S)-Naphthalene 1,2-oxide + NADP+ + H2O (R07000)
  Naphthalene + NADPH + Oxygen + H+ <=> (1S,2R)-Naphthalene 1,2-oxide + NADP+ + H2O (R07001)
  1,7-Dimethylxanthine <=> 1,7-Dimethyluric acid (R07945)
  Tegafur + [Reduced NADPH---hemoprotein reductase] + Oxygen <=> 5-FU + Succinic aldehyde + [Oxidized NADPH---hemoprotein reductase] + H2O (R08225)
  Valproic acid <=> 2-n-Propyl-4-pentenoic acid (R08324)
  Valproic acid + NADPH + H+ + Oxygen <=> 4-Hydroxyvalproic acid + NADP+ + H2O (R08325)
  Valproic acid + NADPH + H+ + Oxygen <=> 5-Hydroxyvalproic acid + NADP+ + H2O (R08326)
  Valproic acid + NADPH + H+ + Oxygen <=> 3-Hydroxyvalproic acid + NADP+ + H2O (R08327)
  Retinoate + [Reduced NADPH---hemoprotein reductase] + Oxygen <=> all-trans-18-Hydroxyretinoic acid + [Oxidized NADPH---hemoprotein reductase] + H2O (R08390)
  Retinoate + NADPH + H+ + Oxygen <=> all-trans-5,6-Epoxyretinoic acid + NADP+ + H2O (R08391)
  Retinoate + [Reduced NADPH---hemoprotein reductase] + Oxygen <=> all-trans-4-Hydroxyretinoic acid + [Oxidized NADPH---hemoprotein reductase] + H2O (R08392)
  Aflatoxin B1 + Oxygen + NADPH + H+ <=> Aflatoxin B1-exo-8,9-epoxide + H2O + NADP+ (R09408)
  4-(N-Nitrosomethylamino)-1-(3-pyridyl)-1-butanone + Oxygen + NADPH + H+ <=> 4-[(Hydroxymethyl)nitrosoamino]-1-(3-pyridinyl)-1-butanone + H2O + NADP+ (R09421)
  4-(N-Nitrosomethylamino)-1-(3-pyridyl)-1-butanone + Oxygen + NADPH + H+ <=> 4-Hydroxy-4-(methylnitrosoamino)-1-(3-pyridinyl)-1-butanone + H2O + NADP+ (R09423)
  4-(Methylnitrosamino)-1-(3-pyridyl)-1-butanol + Oxygen + NADPH + H+ <=> 1-(Methylnitrosoamino)-4-(3-pyridinyl)-1,4-butanediol + H2O + NADP+ (R09424)
  4-(Methylnitrosamino)-1-(3-pyridyl)-1-butanol + Oxygen + NADPH + H+ <=> alpha-[3-[(Hydroxymethyl)nitrosoamino]propyl]-3-pyridinemethanol + H2O + NADP+ (R09425)

[Pathways]
  Caffeine metabolism (map00232)
  Retinol metabolism (map00830)
  Metabolism of xenobiotics by cytochrome P450 (map00980)
  Drug metabolism - cytochrome P450 (map00982)
  Drug metabolism - other enzymes (map00983)
  Metabolic pathways (map01100)
  Chemical carcinogenesis - DNA adducts (map05204)
  Lipid and atherosclerosis (map05417)

[Diseases]
  Coumarin resistance (H01205)

[Functional classification]
  KEGG Orthology (KO) > Brite Hierarchies > Protein families: metabolism > Cytochrome P450
  Cytochrome P450 > Cytochrome P450, animal type > CYP2 family

[Genes in model organisms]
  Homo sapiens (human): CYP2A6, CYP2A7

[References]
  Miles JS et al. Close linkage of the human cytochrome P450IIA and P450IIB gene subfamilies: implications for the assignment of substrate specificity. Nucleic Acids Res 17:2907-17 (1989) PMID:2726448 [CYP2A6]
  Fernandez-Salguero P et al. A genetic polymorphism in coumarin 7-hydroxylation: sequence of the human CYP2A genes and identification of variant CYP2A6 alleles. Am J Hum Genet 57:651-60 (1995) PMID:7668294 [CYP2A7]
  Xu C et al. CYP2A6 genetic variation and potential consequences. Adv Drug Deliv Rev 54:1245-56 (2002) doi:10.1016/S0169-409X(02)00065-0
